Type: synthetic organic

Targets:
- discoidin domain receptor tyrosine kinase 1 [DDR1] (inhibitor, inhibition, selective; pIC50 7.0; human; PMID 23899692)
- discoidin domain receptor tyrosine kinase 2 [DDR2] (inhibitor, inhibition; pIC50 6.4; human; PMID 23899692)

Ligand: DDR-IN-1